Tnfrsf11a: innate immunity interactions
Curated in InnateDB. Organism: Mus musculus.

- Tnfrsf11a interacts with Traf6 (physical association). anti tag coimmunoprecipitation, osteoclast, bone marrow, PMID 16184196; affinity chromatography technology, PMID 15678102